(Gal)1 (GlcNAc)4 (LFuc)1 (Man)5 (Neu5Ac)1 (Asn)1
KEGG glycan G11932

Properties
* Mass: 2223 (Asn)
* Composition: (Gal)1 (GlcNAc)4 (LFuc)1 (Man)5 (Neu5Ac)1 (Asn)1

Cross-references
* CCSD
* GlyTouCan: G38955TH
* JCGGDB: JCGG-STR029096
